Xcr1: innate immunity interactions
Curated in InnateDB. Organism: Mus musculus.

- Irf8 interacts with Xcr1 (physical association; Xcr1 dna). chromatin immunoprecipitation array, macrophage, ascites, PMID 21731497